Kinetic measurements of one enzymatic reaction
Papaver somniferum: (RS)-norcoclaurine 6-O-methyltransferase (EC 2.1.1.128), 6OMT (Q6WUC1). Source: (R,S)-Reticuline 7-O-methyltransferase and (R,S)-norcoclaurine 6-O-methyltransferase of Papaver somniferum - cDNA cloning and characterization of methyl transfer enzymes of alkaloid biosynthesis in opium poppy (PMID 14675446).
  - forward direction; recombinant; pH 8, 35 °C; kcat/Km((R,S)-Norcoclaurine) 7400 M^-1 s^-1, Km(S-Adenosyl-L-methionine) 0.0001 M, concentration((R,S)-Norcoclaurine) 0 to 0.0004 M, kcat 0.08 s^-1, Vmax 5e-12 mol/s, concentration(S-Adenosyl-L-methionine) 0 to 0.0004 M, Km((R,S)-Norcoclaurine) 1e-05 M

Reaction: S-Adenosyl-L-methionine + (R,S)-Norcoclaurine <-> S-Adenosyl-L-homocysteine + (R,S)-Coclaurine (SABIO-RK)